roquinimex
Mus musculus, Comparative Toxicogenomics Database, MeSH C045282

Roquinimex results in decreased expression of mRNA:
- Ifng, Il12a, Il23a (PMID 15270847)
- Gata3 (PMID 21195814)

Roquinimex results in decreased secretion of protein:
- Ifng, Il4 (PMID 21195814)

Roquinimex results in increased expression of protein:
- Ifng (PMID 21195814)

Interactions in context:
- roquinimex results in decreased expression of and results in decreased secretion of IFNG protein (PMID 15270847)
- roquinimex results in decreased expression of and results in decreased secretion of IL10 protein (PMID 15270847)
